Organism: Homo sapiens
Source: CORUM
Cell line: COS cells
Purification: bioluminescence resonance energy transfer; fluorescent resonance energy transfer
Reference: PMID 16244179

Subunits (2):
- VIPR2 (vasoactive intestinal peptide receptor 2): Vasoactive intestinal polypeptide receptor 2
- SCTR (secretin receptor): Secretin receptor

Complex: SCTR-VIPR2 complex
SCTR-VPAC1 and SCTR-VPAC2 receptor hetero-oligomers were unaffected by ligand treatment.
Synonyms: SCTR-VPAC2 complex
Functions: G protein-coupled receptor signaling pathway
